EC 3.4.22.52: calpain-1

Reaction catalysed:
- Broad endopeptidase specificity
Other names: calcium-activated neutral protease I; mu-calpain
Comments:
- Cytosolic in animal cells.
- The active enzyme molecule is a heterodimer in which the large subunit contains the peptidase unit, and the small subunit is also a component of EC 3.4.22.53.
- Belongs to peptidase family C2.
- Formerly EC 3.4.22.17 and EC 3.4.24.5.
Class: Hydrolases (EC 3.-.-.-) > Acting on peptide bonds (peptidases) (EC 3.4.-.-) > Cysteine endopeptidases (EC 3.4.22.-)
Cofactors recorded on its proteins: Ca(2+) (9)

Swiss-Prot proteins (9 in 9 organisms):
- Bos taurus (Bovine): CAPN1 (Q27970)
- Gallus gallus (Chicken): P00789
- Homo sapiens (Human): CAPN1 (P07384)
- Macaca fascicularis (Crab-eating macaque) (Cynomolgus monkey): CAPN1 (Q9GLG2)
- Mus musculus (Mouse): Capn1 (O35350)
- Oryctolagus cuniculus (Rabbit): CAPN1 (P06815)
- Pongo abelii (Sumatran orangutan) (Pongo pygmaeus abelii): CAPN1 (Q5NVS7)
- Rattus norvegicus (Rat): Capn1 (P97571)
- Sus scrofa (Pig): CAPN1 (P35750)
